Inhibition of Na+/I- symporter (NIS) leads to learning and memory impairment (part 1 of 2)
Adverse outcome pathway 54, AOP-Wiki. Short name: NIS inhibition and learning and memory impairment
OECD status: WPHA/WNT Endorsed

Abstract:
The thyroid hormones (TH) are essential for brain development, maturation, and function as they regulate the early key developmental processes such as neurogenesis, cell migration, proliferation, myelination and neuronal and glial differentiation. Normal human brain development and cognitive function relays on sufficient production of TH during the perinatal period. The function of Na+/I- symporter (NIS) is critical for the physiological production of TH levels in the serum, as it is a membrane bound glycoprotein that mediates the transport of iodide form the bloodstream into the thyroid cells, and this constitutes the initial step for TH synthesis. NIS is a well-studied target of chemicals, and its inhibition results in decreased TH synthesis and its secretion into blood leading to subsequent TH insufficiency in the brain with detrimental effects in neurocognitive function in children. The present AOP describes causative links between inhibition of NIS function (the molecular initiating event) leading to the decreased levels of TH in the blood and consequently in the brain, causing learning and memory deficit in children (Adverse outcome). Three key events of this AOP (decrease of TH synthesis; T4 in serum and T4 in neuronal tissue) are common with AOP 42. Learning and memory depend upon the coordinated action of different brain regions and neurotransmitter systems creating functionally integrated neural networks. Hippocampus and cortex are the most critical brain structures involved in the process of cognitive functions (also learning and memory) in rodents and primates, including man. The overall weight of evidence for this AOP is strong. The function of NIS and its essentiality for TH synthesis is well known across species, however, quantitative information of KERs is limited.

Events in order:
1. Molecular initiating event: Inhibition, Na+/I- symporter (NIS) [molecular level]
2. Key event: Decrease of Thyroidal iodide [cellular level]
3. Key event: Thyroid hormone synthesis, Decreased [cellular level]
4. Key event: Thyroxine (T4) in serum, Decreased [tissue level]
5. Key event: Thyroxine (T4) in neuronal tissue, Decreased [organ level]
6. Key event: Reduced levels of BDNF [molecular level]
7. Key event: Decrease of GABAergic interneurons [cellular level]
8. Key event: Decrease of synaptogenesis [cellular level]
9. Key event: Decrease of neuronal network function [organ level]
10. Adverse outcome: Impairment, Learning and memory [individual level]

Causal links:
- Inhibition, Na+/I- symporter (NIS) leads to Decrease of Thyroidal iodide (adjacent, evidence high, quantitative understanding high)
- Decrease of Thyroidal iodide leads to Thyroid hormone synthesis, Decreased (adjacent, evidence high, quantitative understanding high)
- Thyroid hormone synthesis, Decreased leads to Thyroxine (T4) in serum, Decreased (adjacent, evidence high, quantitative understanding moderate)
- Thyroxine (T4) in serum, Decreased leads to Thyroxine (T4) in neuronal tissue, Decreased (adjacent, evidence moderate, quantitative understanding low)
- Thyroxine (T4) in neuronal tissue, Decreased leads to Reduced levels of BDNF (adjacent, evidence moderate, quantitative understanding low)
- Reduced levels of BDNF leads to Decrease of GABAergic interneurons (adjacent, evidence moderate, quantitative understanding low)
- Decrease of GABAergic interneurons leads to Decrease of synaptogenesis (adjacent, evidence moderate, quantitative understanding low)
- Decrease of synaptogenesis leads to Decrease of neuronal network function (adjacent, evidence low, quantitative understanding low)
- Decrease of neuronal network function leads to Impairment, Learning and memory (adjacent, evidence high, quantitative understanding low)
- Inhibition, Na+/I- symporter (NIS) leads to Impairment, Learning and memory (non-adjacent, evidence moderate, quantitative understanding low)
- Thyroid hormone synthesis, Decreased leads to Impairment, Learning and memory (non-adjacent, evidence high, quantitative understanding moderate)
- Thyroid hormone synthesis, Decreased leads to Reduced levels of BDNF (non-adjacent, evidence low, quantitative understanding low)
- Thyroid hormone synthesis, Decreased leads to Decrease of GABAergic interneurons (non-adjacent, evidence low, quantitative understanding low)
- Reduced levels of BDNF leads to Decrease of synaptogenesis (non-adjacent, evidence moderate, quantitative understanding low)
- Reduced levels of BDNF leads to Impairment, Learning and memory (non-adjacent, evidence moderate, quantitative understanding moderate)

Prototypical stressors: Perchlorate (CAS 14797-73-0); Nitrate (CAS 14797-55-8); Thiocyanate (CAS 302-04-5); Dysidenin; Aryltrifluoroborates

Taxa (evidence): Homo sapiens (high), Rattus sp. (high)
Life stages: Foetal (high), Perinatal (high), During brain development (high)
Sex: Male (high), Female (high)

Evidence for chemical initiation (Inhibition, Na+/I- symporter (NIS)):
Thyroid Disrupting Chemicals (TDCs) are defined as the xenobiotics that interfere with the thyroid axis with different outcomes for the organism. A very well-studied mechanism of action of the TDCs is the reduction of the circulating levels of THs by inhibiting hormone synthesis in the thyroid gland. For example, perchlorate is a very potent inhibitor of iodide uptake through the sodium/iodide symporter (Tonacchera et al., 2004). Perchlorate has been detected in human breast milk ranging from 1.4 to 92.2 mg μl–1 (10.5 μg l–1 mean) in 18 US states (Kirk et al. 2005), and 1.3 to 411 μg l–1 (9.1 μg l–1 median) in the Boston area, United States (Pearce et al. 2007). Perchlorate has also been detected in human colostrum of 46 women in the Boston area (from < 0.05 to 187.2 μmol l–1 (Leung et al. 2009)). The mechanism of perchlorate action is quite simple, as it is believed to be mediated only by the NIS inhibition (Dohan et al., 2007; Wolff, 1998). Additionally, thiocyanate and nitrate are two known inhibitors that have been found to reduce circulating TH levels (Blount et al., 2006; Steinhaus et al., 2007), but they are both less potent than perchlorate (Tonacchera et al., 2004). However, there are also contradictory results from other studies that showed no correlation between thyroid parameters and perchlorate levels in humans (Pearce et al., 2010; Amitai et al., 2007; Tellez et al., 2005).
Co-occurrence of perchlorate, nitrate, and thiocyanate can alter thyroid function in pregnant women. Horton et al. (2015) have shown positive associations between the weighted sum of urinary concentrations of these three analytes and increased TSH, with perchlorate showing the largest weight in the index. Interestingly, De Groef et al. 2006 showed that nitrate and thiocyanate, acquired through drinking water or food, account for a much larger proportion of iodine uptake inhibition than perchlorate, suggesting that NIS inhibition and any potential downstream effect by perchlorate are highly dependent on the presence of other environmental NIS inhibitors and iodine intake itself (Leung et al., 2010). In particular, Tonacchera et al. (2004) showed that the relative potency of perchlorate to inhibit radioactive I− uptake by NIS is 15, 30 and 240 times that of thiocyanate, iodide, and nitrate respectively on a molar concentration basis. These data are in line with earlier studies in rats (Alexander and Wolff, 1996; Greer et al. 1966). Contradictory findings in these studies may therefore be a result of the confounding mixtures in the environment, masking the primary effect of perchlorate.
Decreased iodine intake can decrease TH production, and therefore exposure to perchlorate might be particularly detrimental in iodine-deficient individuals (Leung et al. 2010). Moreover, biologically based dose-response modeling of the relationships among iodide status (e.g., dietary iodine levels), perchlorate dose, and TH production in pregnant women has shown that iodide intake has a profound effect on the likelihood that exposure to goitrogens will produce hypothyroxinemia (Lewandowski et al. 2015).
During pregnancy TH requirements increase, particularly during the first trimester (Alexander et al. 2004; Leung et al. 2010), due to higher concentrations of thyroxine-binding globulin, placental T4 inner-ring deiodination leading to the inactive reverse T3 (rT3), and transfer of small amounts of T4 to the foetus (during the first trimester foetal thyroid function is absent). Moreover, glomerular filtration rate and clearance of proteins and other molecules are both increased during pregnancy, possibly causing increased renal iodide clearance and a decreased of circulating plasma iodine (Glinoer, 1997). Thus, even though the foetal thyroid can trap iodide by about 12 week of gestation (Fisher and Klein, 1981), high concentrations of maternal perchlorate may potentially decrease thyroidal iodine available to the foetus by inhibiting placental NIS (Leung et al. 2010).
Consequences of TH deficiency depend on the developmental timing of the deficiency (Zoeller and Rovet, 2004). For instance, if the TH deficiency occurs during early pregnancy, offspring show visual attention, visual processing and gross motor skills deficits, while if it occurs later, offspring may show subnormal visual and visuospatial skills, along with slower response speeds and motor deficits. If TH insufficiency occurs after birth, language and memory skills are most predominantly affected (Zoeller and Rovet, 2004).
Along this line, age and developmental stage are crucial in determining sensitivity to NIS inhibitors (e.g., perchlorate, thiocyanate, and nitrate). In this regard, McMullen et al. (2017) have shown that adolescent boys and girls, more than adults, represent vulnerable subpopulations to NIS symporter inhibitors. Altogether these studies indicate that age, gender, developmental stage, and dietary iodine levels can affect the impact of NIS inhibitors.
Finally, ten more small simple-structured molecules were identified in a large screening study (Lecat-Guillet et al., 2008b) that could block iodide uptake by specifically disrupting NIS in a dose-dependent manner. These molecules were named Iodide Transport Blockers (ITBs). There are few organic molecules that lead to NIS inhibition but no direct interaction with NIS has been determined (Gerard et al., 1994; Kaminsky et al., 1991). Up to date, only dysidenin, a toxin isolated from the marine sponge Dysidea herbacea, has been reported to specifically inhibit NIS (Van Sande et al., 2003). Finally, the aryltrifluoroborates were found to inhibit iodide uptake with an IC50 value of 0.4 μM on rat-derived thyroid cells (Lecat-Guillet et al., 2008a). The biological activity is rationalized by the presence of the BF3− ion as a minimal binding motif for substrate recognition at the iodide binding site.
It has been also shown that many anions, such as ClO3-, SCN-, NO3-, ReO4-, TcO4- and in a lower extent Br- and BF4-, are also acting as NIS substrates and they enter the cell by the same transporter mechanism (Van Sande et al., 2003). It has been also shown that ClO4- is transferred by NIS with high affinity and is considered as one of its most potent inhibitors (Dohan et al., 2007). Most recently, the aryltrifluoroborates were also shown to inhibit NIS function (Lecat-Guillet et al., 2008a). A library of 17,020 compounds was tested by a radioactive screening method with high specificity using transfected mammalian cells (Lecat-Guillet et al., 2008b; 2007) for NIS inhibition evaluation. Further studies with the most powerful inhibitors showed a high diversity in their structure and mode of action (Lindenthal et al., 2009).

Regulatory relevance (Impairment, Learning and memory):
A prime example of impairments in learning and memory as the adverse outcome for regulatory action is developmental lead exposure and IQ function in children (Bellinger, 2012). Most methods are well established in the published literature and many have been engaged to evaluate the effects of developmental thyroid disruption. The US EPA and OECD Developmental Neurotoxicity (DNT) Guidelines (OCSPP 870.6300 or OECD TG 426) as well as OECD TG 443 (OECD, 2018) both require testing of learning and memory (USEPA, 1998; OECD, 2007) advising to use the following tests passive avoidance, delayed-matching-to-position for the adult rat and for the infant rat, olfactory conditioning, Morris water maze, Biel or Cincinnati maze, radial arm maze, T-maze, and acquisition and retention of schedule-controlled behavior. These DNT Guidelines have been deemed valid to identify developmental neurotoxicity and adverse neurodevelopmental outcomes (Makris et al., 2009).
Also, in the frame of the OECD GD 43 (2008) on reproductive toxicity, learning and memory testing may have potential to be applied in the context of developmental neurotoxicity studies. However, many of the learning and memory tasks used in guideline studies may not readily detect subtle impairments in cognitive function associated with modest degrees of developmental thyroid disruption (Gilbert et al., 2012).

Overall assessment:
This AOP refers mainly to humans and rodent species (principally rat) with regard to taxa. All the KEs are applicable to either sex ("mixed", as indicated under description of individual KEs and KERs), and the life-stage, for all the KEs, is defined as "during brain development", encompassing foetal and perinatal stage, continuing also during childhood and youth.
Biological Plausibility: The functional relationship between NIS and thyroidal iodide uptake is well established. In the human, NIS mutations are associated with congenital iodide transport defect, a condition characterized by low iodide uptake, hypothyroidism and goiter (Bizhanova and Kopp, 2009; De La Vieja et al., 2000; Pohlenz and Refetoff, 1999). The same is true for the relationship between iodide uptake and serum TH concentration, as it is known that Iodide Deficient (ID) suffer also by low thyroid hormone levels in the blood (Wolff, 1998; DeLange, 2000). The correlation of serum and brain concentrations of TH are supported by a smaller amount of quantitative data but the biological plausibility of this connection is mainly based on the number of studies that show that the brain TH is proportional to the serum TH (Broedel et al., 2003). BDNF is thought to underlie the effects of developmental hypothyroidism but this notion is based mainly on their common physiological role during brain development rather than on solid experimental evidence (Gilbert and Lasley, 2013). On the other hand, the role of BDNF on the GABAergic interneurons development and function is well established, as many experimental data have been produced the last decades in support to this relationship (Woo and Lu, 2006; Palizvan et al., 2004; Patz et al., 2004). It is also widely accepted that the GABAergic signalling and therefore the proper function of GABAergic interneurons is fundamental for the normal synapse formation, which in turn controls the neuronal network formation, maturation and function. Numerous studies have shown that depolarizing GABA signalling is controlled by the intracellular Cl- concentration in the postsynaptic cells and is the first driver for synapse formation (Wang and Kriegstein, 2008; Cancedda et al., 2007; Ge et al., 2006; Chudotvorova et al., 2005; Akerman and Cline, 2006). This early synaptogenesis period is critical for the establishment of the basic neuronal circuitry, despite the fact that synaptogenesis is a continuous process throughout life (Rodier, 1995). Neonatal hypothyroidism results in altered neuronal structure and function, including reduction in neurite outgrowth, synaptogenesis and dendritic elaborations. RC3/neurogranin is a gene directly regulated by thyroid hormone whose expression is consistent with a role in synapse formation and/or function (Munoz et al., 1991). The specific alterations in dendritic morphology have been identified in several cell types, including pyramidal cells in the cerebral cortex (decrease in dendritic spine number) (Schwartz, 1983), pyramidal cells in the visual cortex (reduced number and altered distribution of dendritic spines) (Morreale de Escobar et al., 1983), cholinergic basal forebrain neurons (decreased number of primary dendrites and number of dendritic branchpoints) (Gould and Butcher, 1989), Purkinje cells (decreased number and size of dendritic spines) (Nicholson and Altman, 1972; Legrand, 1979) and granule and pyramidal cells in the hippocampus (decreased branching of apical and basal dendrites) (Rami et al., 1986). Thus, TH influences the size, packing density and dendritic morphology of neurons throughout the brain, including myelination. Indeed, a striking phenotype in the hypothyroid neonatal brain is the reduction in myelin-protein gene expression (Farsetti et al., 1992; Pombo et al., 1999). However it should be noted that TH role during brain development is complex and still not fully understood.
Dose-response concordance: Multiple events were considered together in only a limited number of studies. There is overwhelming evidence that supports the concordance of NIS inhibition with the decrease of thyroidal iodide uptake or the lower levels of serum TH but these two events have rarely been tested together. However, in the few cases that the levels of thyroidal iodide and the serum TH levels are measured in the same study the results are mostly conflicting, mainly due to the well-developed compensatory mechanisms that exist to maintain the TH levels in the body. That means that the effects of NIS inhibitors might not be detectable in short-term or low-dose experiments. Perchlorate is a well-described NIS inhibitor and the interpretation of related studies is straightforward because thyroid is considered the critical effect organ of perchlorate toxicity (National Research Council 2005); thus, any effects of perchlorate on the nervous system are necessarily interpreted to be subsequent to inhibition of iodide uptake by the thyroid gland and to a reduction in serum THs. Indeed, the use of potassium or sodium perchlorate has contributed to the identification of a dose-response relationships between NIS inhibition and thyroidal iodide uptake (Greer et al., 2002; Tonacchera et al., 2004; Cianchetta et al., 2010; Waltz et al., 2010; Lecat-Guillet et al., 2007; 2008) but the respective concordance with serum TH was not shown in most of these studies. On the other hand, in the human and animal studies that revealed a strong dose-dependent association between perchlorate exposure and circulating levels of TH (Blount et al., 2006; Cao et al., 2010; Suh et al., 2013; Steinmaus et al., 2007; Steinmaus et al., 2013; Siglin et al., 2000; Caldwell et al., 1995; Argus research laboratories 2001; York et al., 2003; York et al., 2004), the decrease of thyroidal iodide was not investigated. The downstream effects of TH insufficiency are better understood and documented but the majority of the dose-response data are derived from hypothyroid rodents after exposure with propylthiouracil (PTU) and methimazole (MMI), which is the most common used chemicals for the production of hypothyroid state to animals. Those types of experiments give information on the mechanisms through which TH insufficiency leads to neurodevelopmental deficits, but this pathway cannot be connected with NIS inhibition as data on specific NIS inhibitors is still lacking. In regards to the downstream events in the pathway, there is a strong correlation between each KE but the majority of the studies have been performed under severe hypothyroid conditions (high doses of PTU and/or MMI, thyroidectomies); therefore it is difficult to establish the dose-response relationships in each one of them. The association between serum TH levels and BDNF protein in the brain is very well documented but with the exception of few cases (Chakraborty et al., 2012; Blanco et al., 2013) no dose-response experiments are available. The same problem is also encountered in the relationship between BDNF levels and the GABAergic function, as there is only one recent study (Westerholz et al., 2013) that describes a correlation between these two events, but the results are described on the basis of T3 presence or complete absence in the cultures, which does not allow the establishment of dose-response evaluation. However, a dose-response relationship has been shown in earlier studies between the T3 hormone and the density of synapses in cortical cultures, an effect which was paralleled with the electrical activity of the network (Westerholz et al., 2010; Hosoda et al., 2003). More recently, a model of low level TH disruption has been developed, in which different concentrations of PTU have been tested and the subsequent dose-response relationships with GABAergic interneurons expression, synaptogenesis and learning and memory deficits were established (Sui and Gilbert, 2003; Gilbert and Sui, 2006; Gilbert, 2011; Gilbert et al, 2006, 2012; Berbel et al., 1996). Additionally, results from animal studies with perchlorate have also shown a dose-dependent reduction in excitatory and inhibitory synaptic function leading to learning and memory impairments (Gilbert and Sui, 2008). In contrast, there is only limited data in support to the correlation between TH insufficiency and the neuronal network function, and no dose-response relationship can be established.
Temporal concordance: In regards to temporality, the concordance between the KEs from the NIS inhibition until the TH levels in the brain is well-established. It is widely accepted that the most important role of iodine is the formation of the thyroid hormones (T4 and T3) and that iodine deficiency early in development can cause severe hypothyroidism leading to irreversible neurocognitive impairments (DeLange, 2000; Zimmermann et al., 2006). The majority of the data on TH insufficiency is derived from studies performed in different developmental stages and this study design facilitates the establishment of temporal concordance between the downstream KEs in the AOP. In general, TH insufficiency during the prenatal and early post-natal period is correlated with deficits in GABAergic morphology and function, especially of PV-positive interneurons (Berbel et al., 1996; Gilbert et al., 2007; Westerholz et al., 2010; 2013), with the decrease of active synapses and of synchronized electrical activity in cortical networks (Westerholz et al., 2010; Hosoda et al., 2003). This developmental window is known to be critical for the brain development and therefore TH deficits during this period has been correlated with mental retardation and other neurological impairments in children, which in some cases are irreversible (Mirabella et al., 2000; Porterfield and Hendrich, 1993). In at least two studies multiple KEs have been considered together and provide important information on the temporality of the AOP. Westerholz et al., 2010 and 2013 have shown that TH insufficiency during the first two postnatal weeks may cause alterations in the morphology and function of PV-positive GABAergic interneurons, with subsequent effects on the number of active synapses and the electrical activity of the neuronal network. During the same period the inhibition of BDNF function was shown to be also involved in the formation of synaptic connections (Westerholz et al., 2013). Further investigation of the mediating mechanisms revealed that a critical function in the above mentioned cascade was the timely shift of GABA signalling from depolarization to hyperpolarization, a milestone in brain development. The GABA switch takes place at the end of the second postnatal week in rodents, and thus we can conclude that all the KEs are performed during the perinatal period up to 14 days postnatal, which fits in the overall AOP, as this is the critical period for synaptogenesis and subsequently for the proper development of learning and memory functions.

Domain of applicability:
This AOP refers mainly to humans and rodent species (principally rat) with regard to taxa. All the KEs are applicable to either sex ("mixed", as indicated under description of individual KEs and KERs), and the life-stage, for all the KEs, is defined as "during brain development", encompassing foetal and perinatal stage, continuing also during childhood and youth.
The following text was added to the AOP page after WPHA/WNT endorsement: According to the evaluation of the empirical taxonomic domain of applicability (tDOA) of an adverse outcome pathway network for thyroid hormone system disruption (THSD) by Haigis et al., 2023, the level of confidence for a linkage between NIS inhibition and reduced thyroid hormone (TH) levels, as well as for a linkage between THSD and developmental neurotoxicity (DNT) in general, was considered high for mammals and moderate for amphibians. For fish, the level of confidence was evaluated to be moderate for a linkage between NIS inhibition and reduced TH levels and high for a linkage between THSD and DNT in general. In addition, the level of confidence was considered moderate for birds for a linkage between THSD and DNT in general. This was supported by structural protein conservation analysis by Lalone et al., 2018 and Haigis et al., 2023. Structural protein conservation of mammalian, fish, amphibian, reptilian and avian NIS was found compared to the human (Homo sapiens) protein target using the U.S. Environmental Protection Agency’s Sequence Alignment to Predict Across Species Susceptibility (SeqAPASS v6.0; seqapass.epa.gov/seqapass/) tool, while acknowledging the potential existence of interspecies differences in conservation. However, evidence specifically linking THSD to impaired learning and memory in nonmammalian vertebrates is generally missing. No empirical evidence linking NIS inhibition to THSD was found for reptiles and birds. Furthermore, no empirical evidence linking THSD to impaired learning and memory was found for reptiles, but this taxon is considered part of the plausible tDOA based on the evaluation by Haigis et al., 2023. Scientific inference and the presence of comparable neurological structures indicate that impaired learning and memory can plausibly be measured and is plausibly linked to THSD (Hussan et al., 2022, Naumann et al., 2015, Rivera and Lock, 2008).

Essentiality of the key events:
Key Events | Direct Evidence | Indirect Evidence | No or contradictory experimental evidence
MIE (Na+/I-symporter inhibition KE1 Thyroidal iodine, Decreased | Weight of evidence for essentiality of MIE resulting in KE1 Decreased Thyroidal iodine and other KEs downstream is high. A number of studies have demonstrated that cessation of exposure to NIS inhibitors results in a return to normal iodine uptake (e.g. Greer et al., 2002, Russet et al., 2015), TH synthesis is recovered and TH levels return to their baseline values. For instance a recovery period of 15-30 days after the exposure to NIS inhibitor (perchlorate) showed that the inhibitory effects were eliminated almost completely, as the measurements of iodide uptake (Greer et al., 2002) and serum TH levels (Siglin et al., 2000) were indistinguishable from their respective baseline values. Also, the use of cells that did not endogenously express the NIS transfer protein prevented completely iodide uptake that was reversed by hNIS transfection (Cianchetta et al., 2010). Three Japanese children inherited two NIS mutations (V59E and T354P) from their healthy mother and father, respectively (Kosugi et al. 1998; Ferrandino et al. 2017). V59E NIS was reported to exhibit as much as 30% of the activity of wild-type NIS (Fujiwara et al. 2000). The T354P and V59E NIS mutant proteins, when expressed in COS7 cells, were both trafficked to the cell surface, but totally inactive. The three siblings displayed different degrees of mental retardation, including heavy learning and memory deficits. The oldest one was nursed for longer than the second oldest, and evinced a less severe cognitive deficit. The youngest was not nursed, and displayed a more severe cognitive deficit than either of her siblings. It was discovered that the mother was addicted to laminaria, an alga extremely rich in I− (Ferrandino et al. 2017). Iodine deficiency is regulated by an addition of iodine to salt and other dietary products. Increased iodine levels in diet compensates decreased TH synthesis and TH levels in blood (Rousset et al., 2015. Dun 1998, 2002; International Council for Control of Iodine Deficiency Disorders. Current Iodine Deficiency Disorders Status Database. http://www.iccidd.org . In pregnant women mild hypothyroxinemia due to iodine deficiency leads to altered neurocognitive performance (AO of this AOP) of the progeny. This hypothyroxinemia was corrected with iodine supplements during the first trimester (La Gamma et al., 2006). In vitro study using thyroid follicular FRTL-5 cells, showed that incubation with hydrogen peroxide decreased NIS-mediated I- transport, and this effect as reverted by adding ROS scavengers (Arriagada et al., 2015). | |
KE2 Thyroid hormone synthesis, Decreased | Several studies have proven that NIS inhibitors lead to a decrease of thyroidal iodide uptake resulting in a reduction of TH synthesis (e.g. Jones et al., 1996; Tonacchera et al., 2004; De Groef et al., 2006; Waltz et al., 2010). Removing exposure to NIS inhibitors reverses decreased TH synthesis (as described above). Similar studies are published for decreased TH synthesis induced by TPO inhibitors. Thyroid gland T4 concentrations as well as serum TH are decreased in response to thyroidectomy where TH synthesis takes place, and recovered when in-vitro derived follicles are grafted in athyroid mice (Antonica et al., 2012). | |
KE3 T4 in serum, Decreased | There is strong evidence that decreased Thyroxine (T4) synthesis in the thyroid gland results in decreased T4 concentration in serum ((Dong et al., 2017; Calil-Silveira et al., 2016; Tang et al., 2013; Liu et al., 2012; Pearce et al., 2012). Recovery experiments (cessation an exposure to NIS or TPO inhibitors) demonstrate recovery of serum T4 concentrations (Dong et al., 2017; Calil-Silveira et al., 2016; Tang et al., 2013; Liu et al., 2012; Pearce et al., 2012; Steinmaus, 2016a, 2016b; Wu Y et al., 2016). T4 or T3 treatment during critical developmental windows, was shown to restore (or reduce) structural alterations in brain (Goodman and Gilbert, 2007; Auso et al., 2004; Lavado-Autric et al., 2003; Berbel et al., 2010; Koibuchi and Chin, 2000). For instance, Auso et al., 2004 showed that infusion of dams with T4 between E13 and E15 prevented alterations of the cytoarchitecture and the radial distribution of BrdU+ neurons in the somatosensory cortex and hippocampus (Auso et al., 2004). T3 or T4 were administered to wild-type (WT) and to Mct8KO mice previously made hypothyroid. The Mct8KO mice only responded to T4 which reached the brain in the Mct8-deficient mice through Oatp1c1 transporter. D2 activity was responsible for normal expression of most brain TH-regulated functions that was compromised in the absence of Mct8 (Morte et al., 2010; Bernal, 2015). Calvo et al. (1990) showed that T4 and T3 administration restored both serum and tissue levels of TH in gestating hypothyroid rats. Vara et al., 2002 showed that T3 administration in hypothyroid rats recovered neuronal network function, as shown by analysis of Ca(2+)-dependent neurotransmitter release. Sawano et al., 2013 showed that GAD65 protein (GABAergic marker) was reduced by more than 50% of control in the hippocampus of hypothyroid rats, but daily T4 replacement after birth recovered GAD65 protein to control levels. In humans, hormone insufficiency that occurs in mid-pregnancy due to maternal drops in serum hormone, and that which occurs in late pregnancy due to disruptions in the fetal thyroid gland lead to different patterns of cognitive impairment (Zoeller and Rovet, 2004). In animal models, deficits in hippocampal-dependent cognitive tasks result from developmental, but not adult hormone deprivation (Gilbert and Sui, 2006; Gilbert et al., 2016; Axelstad et al, 2009; Gilbert, 2011; Opazo et al., 2008). Replacement studies have demonstrated that varying adverse neurobehavioral outcomes, including learning and memory impairment, can be reduced or eliminated if T4 (and/or T3) treatment is given during the critical windows (e.g., Kawada et al., 1988; Reid et al., 2007). | While T4 and T3 administration restored both serum and tissue levels of TH in gestating hypothyroid rats, recovery of TH levels (in serum and tissues) occurred only partially in fetal tissues (Calvo et al., 1990). Wang et al., 2012 have shown that L-T4 treatment (at GD10 and GD13) ameliorated the adverse effect of maternal subclinical hypothyroidism on spatial learning and memory (AO) in the offspring. Wang et al., 2012 also showed that T4 treatment ameliorated BDNF expression changes in the progeny of rats with subclinical hypothyroidism. Pathak et al, 2011 showed that TH administration (at E13-15 in MMI-treated rat dams) recovered the number and length of radial glia, the loss of neuronal bipolarity, and the impaired neuronal migration (indicative of decreased synaptogenesis) observed in hypothyroid offspring. Di Liegro et al. (1995) showed that in primary cultures T3 treatment induces the expression of synapsin I (increased synaptogenesis). | Infusion of dams with T4 after E18 did not prevent alterations of somatosensory cortex and hippocampus cytoarchitecture (Auso et al., 2004). Wang et al., 2012 also showed that T4 treatment at GD17 had only minimal effects on spatial learning in the offspring. Gilbert et al., 2007 showed that PV+ cells (GABAergic) were diminished in the hippocampus and neocortex of hypothyroid offspring. Return of TH to control levels in adulthood was not associated with higher PV+ cell numbers.
KE4 T4 in neuronal tissue Decreased | Several studies have demonstrated that fetal brain TH levels, previously decreased by maternal exposure to TH synthesis inhibitors or thyroidectomy, recovered following maternal supply of T4 (e.g., Calvo et al., 1990). However, there are no studies with direct infusion of T4 or T3 directly into brain. | The upregulation of deiodinase has been shown to compensate for some loss of neuronal T3 (Escobar-Morreale et al., 1995; 1997). Indirect evidence shows that T4 replacement that brings circulating T4 concentration back to physiological levels normal, leads to recovery of brain TH and prevents downstream effects including alterations in cell morphology, differentiation and function. |
KE5 BDNF release, Reduced | It is well known fact that BDNF is critical for neuronal differentiation and maturation, including synaptic integrity and neuronal plasticity in hippocampus and cortex, two brain structures that are essential for learning and memory processes in animals and humans. Limited data from studies in BDNF knockout animals demonstrate that deficits in hippocampal synaptic transmission and plasticity, and downstream key events can be rescued with recombinant BDNF (Aarse et al., 2016; Andero et al., 2014). Afew examples are briefly described below. In in vivo studies on hypothyroid rat models, exposed to TPO inhibitors (MMI, PTU), and/or NIS inhibitor (perchlorate) offspring showed reductions in BDNF mRNA and protein levels, and the most affected brain regions were two brain structures critical for learning and memory processes, such as hippocampus and cortex, and the cerebellum (Koibuchi et al., 1999; 2001; Sinha et al., 2009; Neveu and Arenas, 1996; Gilbert and Lasley, 2013). Following a T4 dosing regimen in rats an increased BDNF mRNA and protein expression was observed (e.g. Camboni et al., 2003; Lüesse et al., 1998). Inhibition of BDNF by K252a (a TrK antagonist) in cultures containing T3 resulted in decreased number of synaptic boutons, (critical for synaptogenesis) as in the T3-deprived cultures (Westerholz et al., 2013). T3-deficient rat cultures of cortical PV+ GABA interneurons, found that the number of synaptic boutons was reduced but exogenous BDNF application abolished this effect (Westerholz et al., (2013). Limited data from studies in BDNF knockout animals demonstrate that deficits in hippocampal synaptic transmission and plasticity, and downstream behaviors can be rescued with recombinant BDNF (Aarse et al., 2016; Andero et al., 2014). Aguado et al., 2003 showed that BDNF overexpression in transgenic embryos increased the number of synapses (increased synaptogenesis), and increased spontaneous neuronal activity (increased neuronal network function), and increased the number of GABAergic interneurons, indicating that BDNF is essential to control both GABAergic pre- and postsynaptic sites. Neveu and Arenas, 1996 found that early hypothyroidism (by PTU administration to rat dams) decreased the expression of neurotrophin 3 (NT-3) and BDNF mRNA. Grafting of P3 hypothyroid rats with cell lines overexpressing BDNF (or NT-3) prevented hypothyroidism-induced cell death in neurons of the internal granule cell layer at P15. BDNF application elicits presynaptic changes in GABAergic interneurons, as several presynaptic proteins were up-regulated after BDNF application (Yamada et al., 2002; Berghuis et al., 2004). Increase of GABAA receptor density was observed in cultured hippocampus-derived neurons after treatment with BDNF (Yamada et al., 2002). Westerholz et al., (2013), by using rat T3-deficient cultures of cortical PV+ interneurons, found that the number of synaptic boutons (critical for synaptogenesis) was reduced but exogenous BDNF application abolished this effect. In this in vivo study, the protein synthesis inhibitor anisomycin (Ani; 80 μg/0.8 μl per side) was injected in the dorsal hippocampus of Male Wistar rats (2.5 months) 12 h after inhibitory avoidance (IA) training (i.e., using a strong foot shock, which generates a persistent LTM), which causes a selective deficit in memory retention 7 days, but not 2 days, after training. Human recombinant BDNF (hrBDNF, 0.25 μg/0.8 μl per side) or vehicle (Veh) was delivered 15 min after Ani infusion into the hippocampus. hrBDNF completely rescued long-term memories (LTM) at 7 days after training caused by Ani given at 12 h after training. Additionally, infusion of BDNF antisense oligonucleotides (i.e., BDNF ASO, which blocks the expression of BDNF 12 h after training) into the dorsal hippocampus 10 h after training, was found to impair persistence (a characteristic feature of LTM), but not formation of IA LTM (as compared with BDNF missense oligonucleotide). This indicates that BDNF during the late posttraining critical time period is not only required but sufficient for persistence of LTM storage (Bekinschtein et al. 2008). In this study the role of BDNF in both short and long term memories (STM and LTM) formation of a hippocampal-dependent one-trial fear-motivated learning task was examined in male Wistar rats (2–3 months). IA training was found associated with a rapid and transient increase in BDNF mRNA expression (by 90%, 1 hr after IA training) in the hippocampus. Bilateral infusions of function-blocking anti-BDNF antibody (0.5 µg/side) into the CA1 region of the dorsal hippocampus decreased ERK2 activation, and blocked STM formation. On the contrary, intrahippocampal administration of rhBDNF (0.25 µg/side) increased ERK1/2 activation and facilitated STM. These results strongly indicate that endogenous BDNF is required for both STM and LTM formation of an IA learning (Alonso et al. 2002). | Beta-estradiol (E2) induced synaptogenesis by enhancing BDNF release from dentate gyrus (DG) granule cells measuered by increased the expression of PSD95, a postsynaptic marker. E2 effects were completely inhibited by blocking the BDNF receptor (TrkB) with K252a or by using a function-blocking antibody to BDNF, which inhibited the expression of PSD95. Both K252a and the antibody anti-BDNF elicited a decrease of spine density (presynaptic sites) (Sato et al., 2007). Intrahippocampal microinfusion of BDNF modulated the ability of the hippocampal mossy fiber pathway to produce long-term potentiation (LTP) by high frequency stimulation. On the opposite, administration of the TrkB inhibitor K252a, in combination with BDNF, blocked the functional and morphological effects produced by BDNF (Schjetnan and Escobar, 2012). These data confirm the role of BDNF in the regulation of synaptic plasticity and Neuronal Network Function (KE downstream) In heterozygous BDNF knockout (BDNF+/-) mice, a decrease of NMDAR-independent mossy fiber 
LTP occurred. Inhibition of TrkB/BDNF signalling with K252a, or with the selective BDNF scavenger TrkB-Fc inhibited mossy fiber LTP to the same extent as observed in BDNF+/- mice Schildt et al., (2013), supporting an important role of BDNF in Neuronal Network Function (KE downstream). Exogenous application of BDNF in developing neocortical and hippocampal GABAergic interneurons has demonstrated an enhanced dendritic elongation and branching in cultures (synaptogenesis) (Jin et al., 2003; Vicario-Abejon et al., 1998; Marty et al., 2000). Endogenous BDNF promotes interneuron differentiation (Kohara et al., 2003). |
KE6 GABAergic interneurons, Decreased | There are limited studies in a support of this KE. Prenatal exposure to TPO inhibitors (PTU or MMI, to induce hypothyroidism), decreased number of the GABAergic interneurons (parvalbumin (PV)+ cells) and glutamic acid decarboxylase 65 (GAD65)+ cells (e.g. Sawano et al., 2013; Shiraki et al., 2012; Gilbert et al., 2007). Bisphenol-A (BPA), inhibitor of NIS (Wu Y et al., 2016) decreased KCC2 mRNA expression and attenuated [Cl−]i shift in migrating cortical inhibitory precursor neurons, as observed in primary rat and human cortical neurons (Yeo et al., 2013). | Transcriptional repression of KCC2 (responsible for neuronal Cl− homeostasis) delays the GABAergic switch (Yeo et al., 2009). The absence of T3 in cultures of cortical GABAergic interneurons also delays the developmental KCC2 up-regulation and subsequently the GABA shift, with a profound decrease in the number of synapses (Westerholz et al., 2010; 2013), proving that early synapto-genesis network activity is under control of TH mediated through Gabaergic inetrneurons. |